Scn11a mouse PMID:15964986
GO-CAM causal activity model. Organism: Mus musculus.
Gene products: Scn11a

Activities:
1. activity of Scn11a [mutant phenotype: PMID 15964986]
   occurs in: neuron [PMID 15964986]
   part of: transmission of nerve impulse [PMID 15964986]
2. activity of Scn11a [mutant phenotype: PMID 15964986]
   part of: behavioral response to pain [PMID 15964986]